MNXR115829: diacylglycerol kinase (ATP)

Reaction: a phosphatidate + H(+) + ADP = ATP + a 1,2-diacyl-sn-glycerol
Mass and charge balanced.
Compounds:
- a phosphatidate (MNXM1107831; metacycM:L-PHOSPHATIDATE), C5H5O8P*2, charge -2, SMILES [*]C(=O)OC[C@H](COP(=O)([O-])[O-])OC([*])=O
- H(+) (MNXM1; mnx:PROTON), H, charge 1, SMILES [H+]
- ADP (MNXM40333; chebi:456216), C10H12N5O10P2, charge -3, SMILES NC1=NC=NC2=C1N=CN2[C@@H]1O[C@H](COP(=O)([O-])OP(=O)([O-])[O-])[C@@H](O)[C@H]1O
- ATP (MNXM3; chebi:30616), C10H12N5O13P3, charge -4, SMILES NC1=NC=NC2=C1N=CN2[C@@H]1O[C@H](COP(=O)([O-])OP(=O)([O-])OP(=O)([O-])[O-])[C@@H](O)[C@H]1O
- a 1,2-diacyl-sn-glycerol (MNXM738562; metacycM:DIACYLGLYCEROL), C5H6O5*2, charge 0, SMILES [*]C(=O)OC[C@H](CO)OC([*])=O
EC numbers: 2.7.1.107 (diacylglycerol kinase (ATP))

The same reaction in each source database:
- MetaCyc DIACYLGLYKIN-RXN: ATP + a 1,2-diacyl-sn-glycerol => H+ + a phosphatidate + ADP
